Organisms with evidence: not recorded in this copy
Source: MetaCyc

Reaction steps:
1. CMP-3-deoxy-β-D-manno-octulosonate + a lipid IVA => an α-Kdo-(2→6)-[lipid IVA] + CMP + H+ (EC 2.4.99.12)
   no enzyme is linked to this step in the database
2. CMP-3-deoxy-β-D-manno-octulosonate + an α-Kdo-(2→6)-[lipid IVA] => an α-Kdo-(2->4)-α-Kdo-(2->6)-[lipid IVA] + CMP + H+ (EC 2.4.99.13)
   no enzyme is linked to this step in the database

Pathway name: Kdo transfer to lipid IVA (generic)

Identifier: PWY-8284
Pathway class: Kdo Transfer to Lipid IVA
Linked pathways: an α-Kdo-(2->4)-α-Kdo-(2->6)-[lipid IVA] -> (Kdo)2-lipid A biosynthesis (generic); a lipid IVA -> lipid IVA biosynthesis (generic); lipid A disaccharide (E. coli) -> lipid IVA biosynthesis (E. coli); CMP-3-deoxy-β-D-manno-octulosonate -> CMP-3-deoxy-D-manno-octulosonate biosynthesis
Expected taxonomic range: Candidatus Krumholzibacteriota; unclassified Bacteria; Caldisericota/Cryosericota group; Calditrichota; Coleospermum; Coprothermobacterota; Deferribacteres; Elusimicrobia; Synergistetes; Dictyoglomi; Halanaerobiales; Thermodesulfobacteria; Negativicutes; Cyanobacteriota/Melainabacteria group; Spirochaetes; Nitrospinota/Tectimicrobiota group; Nitrospirae; Fusobacteria; FCB group; Chrysiogenetes; Aquificae; Acidobacteria; PVC group; Pseudomonadota
